MNXR191458: RXN-11064.c

Reaction: dimethylselenide = Se-methyl-L-selenomethionine
Not balanced or not checked.
Compounds:
- dimethylselenide (MNXM6253; chebi:4610), C2H6Se, charge 0, SMILES C[Se]C
- Se-methyl-L-selenomethionine (MNXM81721; chebi:28513), C6H14NO2Se, charge 1, SMILES C[Se+](C)CC[C@H](N)C(=O)O

The same reaction in each source database:
- ModelSEED rxn21364 (RXN-11064.c): Se-Methylselenomethionine = Dimethyl selenide
